EC 2.7.7.48: RNA-directed RNA polymerase (BRENDA) (part 17 of 17)
Reaction: nucleoside triphosphate + RNAn = diphosphate + RNAn+1

Protein in Rotavirus A: A0A4Y1S1K6 (Rotavirus cell entry results in loss of an outer protein layer and delivery into the cytosol of an intact, inner capsid particle (the double-layer particle or DLP). The RNA-dependent RNA polymerase (RdRp, VP1) is active inside the DLP. Each VP1 achieves many rounds of mRNA transcription from its associated genome segment. One VP1 molecule lies close to each fivefold axis of the icosahedrally symmetric DLP, just beneath the inner surface of its protein shell, embedded in tightly packed RNA. Outer layer dissociation enables the DLP to synthesize RNA, in vitro as well as in vivo, but appears not to induce any detectable structural change in the RdRp. Addition of NTPs, Mg2+, and S-adenosyl methionine, which allows active transcription, results in conformational rearrangements, in both VP1 and the DLP capsid shell protein, that allow a transcript to exit the polymerase and the particle. The position of VP1 (among the five symmetrically related alternatives) at one vertex does not correlate with its position at other vertices. This stochastic distribution of site occupancies limits long-range order in the 11-segment, dsRNA genome) [Jenni 2019]
Names used in Rotavirus A: RDRP [Jenni 2019]; RNA-dependent RNA polymerase [Jenni 2019]; VP1 [Jenni 2019]

Protein in Rabbit calicivirus: studied in [Urakova 2017]
Function in Rabbit calicivirus: physiological function (expression of rabbit calicivirus RNA-dependent RNA polymerase induces a redistribution of both cis/medial and medial/trans Golgi membrane markers, but not that of an endoplasmic reticulum membrane marker) [Urakova 2017]
Names used in Rabbit calicivirus: RDRP [Urakova 2017]; RNA-dependent RNA polymerases [Urakova 2017]

Protein in Qubevirus durum QbetaamB86: QbetaamB86 [Blumenthal 1979, Blumenthal 1982]
Substrates and products in Qubevirus durum QbetaamB86: nucleoside triphosphate + RNAn -> diphosphate + RNAn+1 (GTP and polyC) [Blumenthal 1979, Blumenthal 1982]; nucleoside triphosphate + RNAn -> diphosphate + RNAn+1 (synthesis of RNA in response to RNA template. An RNA primer can substitute for GTP to allow initiation. Mn2+ might reduce the template specificity by forming a complex with GTP that is more efficiently incorporated than is Mg*GTP with unfavored template) [Blumenthal 1982]

Protein in Qubevirus durum Qbetaam12: Qbetaam12 [Blumenthal 1982]
Substrates and products in Qubevirus durum Qbetaam12: nucleoside triphosphate + RNAn -> diphosphate + RNAn+1 (synthesis of RNA in response to RNA template. An RNA primer can substitute for GTP to allow initiation. Mn2+ might reduce the template specificity by forming a complex with GTP that is more efficiently incorporated than is Mg*GTP with unfavored template) [Blumenthal 1982]; nucleoside triphosphate + RNAn -> diphosphate + RNAn+1 (GTP and polyC) [Blumenthal 1982]

Protein in Halobacterium salinarum: studied in [Louis 1972]
Substrates and products in Halobacterium salinarum: nucleoside triphosphate + RNAn -> diphosphate + RNAn+1 (ATP, the enzyme requires a single-stranded molecule of RNA or polyribonucleotide as template, initiates new chains with purine ribonucleoside triphosphates) [Louis 1972]
Specific activity in Halobacterium salinarum: 0.0224 µmol/min/mg [Louis 1972]

Protein in Bovine rotavirus strain NCDV/G6: studied in [Bernstein 1981]
Substrates and products in Bovine rotavirus strain NCDV/G6: nucleoside triphosphate + RNAn -> diphosphate + RNAn+1 (the enzyme synthesizes single-stranded RNA transcripts of one polarity which are identical in size to the denatured parental double-stranded RNA segments) [Bernstein 1981]
Localisation in Bovine rotavirus strain NCDV/G6: virion (the enzyme is associated with the cores of the virus) [Bernstein 1981]

Protein in Simian rotavirus: SA11 Rotavirus [Bernstein 1981]
Substrates and products in Simian rotavirus: nucleoside triphosphate + RNAn -> diphosphate + RNAn+1 (the enzyme synthesizes single-stranded RNA transcripts of one polarity which are identical in size to the denatured parental double-stranded RNA segments) [Bernstein 1981]
Localisation in Simian rotavirus: virion (the enzyme is associated with the cores of the virus) [Bernstein 1981]

Protein in Diaporthe ambigua: Q9Q9R1 [Iyer 2003]
Substrates and products in Diaporthe ambigua: nucleoside triphosphate + RNAn -> diphosphate + RNAn+1 [Iyer 2003]
Subunits in Diaporthe ambigua: evolutionary connection between the catalytic subunits of DNA-dependent RNA polymerases and eukaryotic RNA-dependent RNA polymerases. Eukaryotic RNA-dependent RNA polymerases share the catalytic double psi barel domain, containing a signature metal-coordination motif, with the universally conserved beta-subunit of DNA-dependent RNA polymerase [Iyer 2003]

Protein in Diaporthe perjuncta: Q8TGV4 [Iyer 2003]
Substrates and products in Diaporthe perjuncta: nucleoside triphosphate + RNAn -> diphosphate + RNAn+1 [Iyer 2003]
Subunits in Diaporthe perjuncta: evolutionary connection between the catalytic subunits of DNA-dependent RNA polymerases and eukaryotic RNA-dependent RNA polymerases. Eukaryotic RNA-dependent RNA polymerases share the catalytic double psi barel domain, containing a signature metal-coordination motif, with the universally conserved beta-subunit of DNA-dependent RNA polymerase [Iyer 2003]

Protein in Giardia intestinalis: Q95WU3 [Iyer 2003]
Substrates and products in Giardia intestinalis: nucleoside triphosphate + RNAn -> diphosphate + RNAn+1 [Iyer 2003]
Subunits in Giardia intestinalis: evolutionary connection between the catalytic subunits of DNA-dependent RNA polymerases and eukaryotic RNA-dependent RNA polymerases. Eukaryotic RNA-dependent RNA polymerases share the catalytic double psi barel domain, containing a signature metal-coordination motif, with the universally conserved beta-subunit of DNA-dependent RNA polymerase [Iyer 2003]

Protein in Neurospora crassa: Q9Y7G6 [Iyer 2003]
Substrates and products in Neurospora crassa: nucleoside triphosphate + RNAn -> diphosphate + RNAn+1 [Iyer 2003]
Subunits in Neurospora crassa: evolutionary connection between the catalytic subunits of DNA-dependent RNA polymerases and eukaryotic RNA-dependent RNA polymerases. Eukaryotic RNA-dependent RNA polymerases share the catalytic double psi barel domain, containing a signature metal-coordination motif, with the universally conserved beta-subunit of DNA-dependent RNA polymerase [Iyer 2003]

Protein in Phomopsis sp.: Q8X1C2 [Iyer 2003]
Substrates and products in Phomopsis sp.: nucleoside triphosphate + RNAn -> diphosphate + RNAn+1 [Iyer 2003]
Subunits in Phomopsis sp.: evolutionary connection between the catalytic subunits of DNA-dependent RNA polymerases and eukaryotic RNA-dependent RNA polymerases. Eukaryotic RNA-dependent RNA polymerases share the catalytic double psi barel domain, containing a signature metal-coordination motif, with the universally conserved beta-subunit of DNA-dependent RNA polymerase [Iyer 2003]

Protein in Schizosaccharomyces pombe: rdp1 (O14227) [Iyer 2003]
Substrates and products in Schizosaccharomyces pombe: nucleoside triphosphate + RNAn -> diphosphate + RNAn+1 [Iyer 2003]
Subunits in Schizosaccharomyces pombe: evolutionary connection between the catalytic subunits of DNA-dependent RNA polymerases and eukaryotic RNA-dependent RNA polymerases. Eukaryotic RNA-dependent RNA polymerases share the catalytic double psi barel domain, containing a signature metal-coordination motif, with the universally conserved beta-subunit of DNA-dependent RNA polymerase [Iyer 2003]

Protein in Dendrolimus punctatus virus: studied in [Zhou 2006]
Cloning in Dendrolimus punctatus virus: putative RNA-dependent RNA polymerase (RdRp) domain cloned and expressed in Escherichia coli [Zhou 2006]
Purification in Dendrolimus punctatus virus: putative RNA-dependent RNA polymerase (RdRp) domain cloned and expressed in Escherichia coli [Zhou 2006]

Protein in Norovirus Hu/NLV/Dresden174/pUS-NorII/1997/GE: studied in [Rohayem 2006]
Substrates and products in Norovirus Hu/NLV/Dresden174/pUS-NorII/1997/GE: nucleoside triphosphate + RNAn -> diphosphate + RNAn+1 (NV 3Dpol yields two different products when incubated with synthetic RNA in vitro: (1) a double-stranded RNA consisting of two single strands of opposite polarity or (2) the single-stranded RNA template labelled at its 39 terminus by terminal transferase activity. Initiation of RNA synthesis by NV 3Dpol on heteromeric RNA template occurs de novo) [Rohayem 2006]
Cloning in Norovirus Hu/NLV/Dresden174/pUS-NorII/1997/GE: recombinant NV 3Dpol, as well as a 3Dpol active-site mutant are expressed in Escherichia coli [Rohayem 2006]

Protein in Blackberry virus S: i.e. BlVS, from Rubus canadensis berris, the virus might belong to the family Tymoviridae [Sabanadzovic 2009]
Cloning in Blackberry virus S: RNA genome organization, DNA and amino acid sequence determination, phylogenetic analysis [Sabanadzovic 2009]
Names used in Blackberry virus S: RNA-dependent RNA polymerase [Sabanadzovic 2009]

Protein in Sowbane mosaic virus: B5DC58 (P2a-P2b fusion protein forming the viral RNA replicase; i.e. RuCMV, a sobemovirus, isolated from raspberry and bramble plants in north east Scotland) [McGavin 2009]
Cloning in Sowbane mosaic virus: single, positive-strand RNA sequence determination and analysis, ORF2b encodes the RNA dependent RNA polymerase, phylogenetic analysis [McGavin 2009]
Names used in Sowbane mosaic virus: RNA dependent RNA polymerase [McGavin 2009]

Protein in Dengue virus DENV: DENV [Villordo 2009]
Natural substrates and products in Dengue virus DENV: NS5 is the largest and the most conserved of the flavivirus proteins. It contains an N-terminal methyl transferase domain and a C-terminal RdRp domain. The main enzymatic activity observed in extracts of infected cells with endogenous templates is the elongation of already initiated RNA synthesis [Villordo 2009]
Substrates and products in Dengue virus DENV: formation of an RNA-RNA complex between the 5' and 3' terminal nucleotides of the viral genome is necessary for polymerase activity, template specificity for a flavivirus RdRp, analysis and mechanism, overview. Viral protein NS5 has the ability to bind RNA with high affinity [Villordo 2009]

Protein in Japanese encephalitis virus JEV: JEV [Villordo 2009]
Natural substrates and products in Japanese encephalitis virus JEV: NS5 is the largest and the most conserved of the flavivirus proteins. It contains an N-terminal methyl transferase domain and a C-terminal RdRp domain. The main enzymatic activity observed in extracts of infected cells with endogenous templates is the elongation of already initiated RNA synthesis [Villordo 2009]
Substrates and products in Japanese encephalitis virus JEV: formation of an RNA-RNA complex between the 5' and 3' terminal nucleotides of the viral genome is necessary for polymerase activity, template specificity for a flavivirus RdRp, analysis and mechanism, overview. Viral protein NS5 has the ability to bind RNA with high affinity [Villordo 2009]

Protein in Saint Louis encephalitis virus SLEV: SLEV [Villordo 2009]
Natural substrates and products in Saint Louis encephalitis virus SLEV: NS5 is the largest and the most conserved of the flavivirus proteins. It contains an N-terminal methyl transferase domain and a C-terminal RdRp domain. The main enzymatic activity observed in extracts of infected cells with endogenous templates is the elongation of already initiated RNA synthesis [Villordo 2009]
Substrates and products in Saint Louis encephalitis virus SLEV: formation of an RNA-RNA complex between the 5' and 3' terminal nucleotides of the viral genome is necessary for polymerase activity, template specificity for a flavivirus RdRp, analysis and mechanism, overview. Viral protein NS5 has the ability to bind RNA with high affinity [Villordo 2009]

Protein in West Nile virus WNV: P06935 (WNV) [Villordo 2009]
Natural substrates and products in West Nile virus WNV: NS5 is the largest and the most conserved of the flavivirus proteins. It contains an N-terminal methyl transferase domain and a C-terminal RdRp domain. The main enzymatic activity observed in extracts of infected cells with endogenous templates is the elongation of already initiated RNA synthesis [Villordo 2009]
Substrates and products in West Nile virus WNV: formation of an RNA-RNA complex between the 5' and 3' terminal nucleotides of the viral genome is necessary for polymerase activity, template specificity for a flavivirus RdRp, analysis and mechanism, overview. Viral protein NS5 has the ability to bind RNA with high affinity [Villordo 2009]

Protein in Foot-and-mouth disease virus C-S8c1 / Infectious bursal disease virus VP1: studied in [Garriga 2013]
Natural substrates and products in Foot-and-mouth disease virus C-S8c1 / Infectious bursal disease virus VP1: nucleoside triphosphate + RNAn -> diphosphate + RNAn+1 [Garriga 2013]
Substrates and products in Foot-and-mouth disease virus C-S8c1 / Infectious bursal disease virus VP1: nucleoside triphosphate + RNAn -> diphosphate + RNAn+1 (rNTP substrate binding structure, multistep model of nucleotide incorporation, overview) [Garriga 2013]

Protein in Enterovirus A71 40: Q2XTR4 (a picornavirus, harvested from MOI-infected RD cells) [Liu 2014]
Natural substrates and products in Enterovirus A71 40: cytoplasmic viral RNA-dependent RNA polymerase disrupts the intracellular splicing machinery by entering the nucleus and interfering with pre-mRNA processing factor 8, Prp8. Identification of potential protein targets of EV71 3Dpol by MALDI-TOF MS analysis, overview [Liu 2014]
Substrates and products in Enterovirus A71 40: interaction of EV71 3Dpol and the nuclear protein U5 snRNPs. ENzyme 3Dpol enters the cellular nucleus and colocalizes with pre-mRNA processing factor 8, Prp8, 3Dpol associates with the C-terminal domain of Prp8 containing the Jab1/MPN region. RIP-seq of the pre-mRNA are trapped by the Prp8-3Dpol complexes [Liu 2014]

Protein in Human respiratory syncytial virus A A2: L (P28887) [Gordon 2020, Tchesnokov 2019]
Substrates and products in Human respiratory syncytial virus A A2: ATP + RNAn => diphosphate + RNAn+1 [Gordon 2020, Tchesnokov 2019]; remdesivir triphosphate + RNAn => diphosphate + RNAn 3'-remdesivir [Gordon 2020, Tchesnokov 2019]

Protein in Plum pox virus / potato virus Y / Soybean mosaic virus / turnip mosaic virus: studied in [Shen 2020]
Function in Plum pox virus / potato virus Y / Soybean mosaic virus / turnip mosaic virus: physiological function (potyviral RNA-dependent RNA polymerase NIb plays key roles in diverse virus-host interactions. It recruits several host proteins into the viral replication complexes (VRCs), which are essential for the formation of functional VRCs for virus multiplication, and interacts with the sumoylation pathway proteins to suppress NPR1-mediated immunity response. NIb serves as a target of selective autophagy as well as an elicitor of effector-triggered immunity, resulting in attenuated virus infection) [Shen 2020]
Names used in Plum pox virus / potato virus Y / Soybean mosaic virus / turnip mosaic virus: RNA-dependent RNA polymerase NIb [Shen 2020]

Protein in Kunjin virus MRM61C: Vero cells infected with [Chu 1987]
Substrates and products in Kunjin virus MRM61C: nucleoside triphosphate + RNAn -> diphosphate + RNAn+1 (incorporation is more dependent on exogenopus UTP and GTP than ATP or CTP) [Chu 1987]

Protein in Rice hoja blanca tenuivirus / Rice hoja blanca tenuivirus RHBV: studied in [Nguyen 1997]
Substrates and products in Rice hoja blanca tenuivirus / Rice hoja blanca tenuivirus RHBV: nucleoside triphosphate + RNAn -> diphosphate + RNAn+1 (in addition to RNA-dependent RNA polymerase activity the enzyme also possesses cap-snatching capacity) [Nguyen 1997]

Protein in Measles morbillivirus Alaska: studied in [Sun 2007, Sun 2008]
Substrates and products in Measles morbillivirus Alaska: nucleoside triphosphate + RNAn -> diphosphate + RNAn+1 [Sun 2007, Sun 2008]

Protein in Coxsackievirus B3 Nancy: studied in [Gruez 2008]
Substrates and products in Coxsackievirus B3 Nancy: nucleoside triphosphate + RNAn -> diphosphate + RNAn+1 (using poly(rA)/(dT)15 as a template-primer system) [Gruez 2008]

Protein in Arabidopsis thaliana Col-0: studied in [Qin 2015]
Substrates and products in Arabidopsis thaliana Col-0: introns called mirtrons and sirtrons might serve as the single-stranded RNA precursors for the generation of microRNA and small interfering RNA (siRNA), respectively, through an RDR (RNA-dependent RNA polymerase)-dependent pathway. sRNA high-throughput sequencing in wild-type and RDR-deficient mutant plants, overview [Qin 2015]

Protein in Dictyostelium discoideum AX2: rrpC (Q54UI6) (gene rrpC) [Wiegand 2014]
Natural substrates and products in Dictyostelium discoideum AX2: nucleoside triphosphate + RNAn -> diphosphate + RNAn+1 [Wiegand 2014]

Protein in Caenorhabditis elegans Bristol N2: gene rrf-3 [Gent 2009]

Protein in West Nile virus 3356: Q8JU43 (viral polyprotein) [Van Slyke 2012]

Protein in Rotavirus A RRV: A0A4Y1S1K6 (Rotavirus cell entry results in loss of an outer protein layer and delivery into the cytosol of an intact, inner capsid particle (the double-layer particle or DLP). The RNA-dependent RNA polymerase (RdRp, VP1) is active inside the DLP. Each VP1 achieves many rounds of mRNA transcription from its associated genome segment. One VP1 molecule lies close to each fivefold axis of the icosahedrally symmetric DLP, just beneath the inner surface of its protein shell, embedded in tightly packed RNA. Outer layer dissociation enables the DLP to synthesize RNA, in vitro as well as in vivo, but appears not to induce any detectable structural change in the RdRp. Addition of NTPs, Mg2+, and S-adenosyl methionine, which allows active transcription, results in conformational rearrangements, in both VP1 and the DLP capsid shell protein, that allow a transcript to exit the polymerase and the particle. The position of VP1 (among the five symmetrically related alternatives) at one vertex does not correlate with its position at other vertices. This stochastic distribution of site occupancies limits long-range order in the 11-segment, dsRNA genome) [Jenni 2019]

References:
[Blumenthal 1979] Blumenthal, T. Qbeta RNA replicase and protein synthesis elongation factors EF-Tu and EF-Ts (1979), Methods Enzymol., 60, 628-638.
[Blumenthal 1982] Blumenthal, T. Qbeta replicase (1982), The Enzymes, 3rd Ed. (Boyer, P. D. , ed. ), 15, 267-279.
[Louis 1972] Louis, B.G.; Fitt, P.S. Purification and properties of the ribonucleic acid-dependent ribonucleic acid polymerase from Halobacterium cutirubrum (1972), Biochem. J., 128, 755-762.
[Chu 1987] Chu, P.W.G.; Westaway, E.G. Characterization of Kunjin virus RNA-dependent RNA polymerase: reinitiation of synthesis in vitro (1987), Virology, 157, 330-337.
[Bernstein 1981] Bernstein, J.M.; Hruska, J.F. Characterization of RNA polymerase products of Nebraska calf diarrhea virus and SA11 rotavirus (1981), J. Virol., 37, 1071-1074.
[Nguyen 1997] Nguyen, M.; Ramirez, B.C.; Goldbach, R.; Haenni, A.L. Characterization of the in vitro activity of the RNA-dependent RNA polymerase associated with the ribonucleoproteins of Rice Hoja Blanca tenuivirus (1997), J. Virol., 71, 2621-2627.
[Iyer 2003] Iyer, L.M.; Koonin, E.V.; Aravind, L. Evolutionary connection between the catalytic subunits of DNA-dependent RNA polymerases and eukaryotic RNA-dependent RNA polymerases and the origin of RNA polymerases (2003), BMC Struct. Biol., 3, 1-23.
[Zhou 2006] Zhou, L.; Zhang, J.; Wang, X.; Jiang, H.; Yi, F.; Hu, Y. Expression and characterization of RNA-dependent RNA polymerase of Dendrolimus punctatus tetravirus (2006), J. Biochem. Mol. Biol., 39, 571-577.
[Rohayem 2006] Rohayem, J.; Jaeger, K.; Robel, I.; Scheffler, U.; Temme, A.; Rudolph, W. Characterization of norovirus 3Dpol RNA-dependent RNA polymerase activity and initiation of RNA synthesis (2006), J. Gen. Virol., 87, 2621-2630.
[Sun 2007] Sun, A.; Chandrakumar, N.; Yoon, J.J.; Plemper, R.K.; Snyder, J.P. Non-nucleoside inhibitors of the measles virus RNA-dependent RNA polymerase complex activity: Synthesis and in vitro evaluation (2007), Bioorg. Med. Chem. Lett., 17, 5199-5203.
[Sun 2008] Sun, A.; Yoon, J.J.; Yin, Y.; Prussia, A.; Yang, Y.; Min, J.; Plemper, R.K.; Snyder, J.P. Potent non-nucleoside inhibitors of the measles virus RNA-dependent RNA polymerase complex (2008), J. Med. Chem., 51, 3731-3741.
[Gruez 2008] Gruez, A.; Selisko, B.; Roberts, M.; Bricogne, G.; Bussetta, C.; Jabafi, I.; Coutard, B.; De Palma, A.M.; Neyts, J.; Canard, B. The crystal structure of coxsackievirus B3 RNA-dependent RNA polymerase in complex with its protein primer VPg confirms the existence of a second VPg binding site on Picornaviridae polymerases (2008), J. Virol., 82, 9577-9590.
[Sabanadzovic 2009] Sabanadzovic, S.; Abou Ghanem-Sabanadzovic, N. Identification and molecular characterization of a marafivirus in Rubus spp (2009), Arch. Virol., 154, 1729-1735.
[Gent 2009] Gent, J.I.; Schvarzstein, M.; Villeneuve, A.M.; Gu, S.G.; Jantsch, V.; Fire, A.Z.; Baudrimont, A. A Caenorhabditis elegans RNA-directed RNA polymerase in sperm development and endogenous RNA interference (2009), Genetics, 183, 1297-1314.
[McGavin 2009] McGavin, W.J.; Macfarlane, S.A. Rubus chlorotic mottle virus, a new sobemovirus infecting raspberry and bramble (2009), Virus Res., 139, 10-13.
[Villordo 2009] Villordo, S.M.; Gamarnik, A.V. Genome cyclization as strategy for flavivirus RNA replication (2009), Virus Res., 139, 230-239.
[Van Slyke 2012] Van Slyke, G.A.; Ciota, A.T.; Willsey, G.G.; Jaeger, J.; Shi, P.Y.; Kramer, L.D. Point mutations in the West Nile virus (Flaviviridae; Flavivirus) RNA-dependent RNA polymerase alter viral fitness in a host-dependent manner in vitro and in vivo (2012), Virology, 427, 18-24.
[Qin 2015] Qin, J.; Ma, X.; Yi, Z.; Tang, Z.; Meng, Y. Intronic regions of plant genes potentially encode RDR (RNA-dependent RNA polymerase)-dependent small RNAs (2015), J. Exp. Bot., 66, 1763-1768.
[Garriga 2013] Garriga, D.; Ferrer-Orta, C.; Querol-Audi, J.; Oliva, B.; Verdaguer, N. Role of motif B loop in allosteric regulation of RNA-dependent RNA polymerization activity (2013), J. Mol. Biol., 425, 2279-2287.
[Wiegand 2014] Wiegand, S.; Meier, D.; Seehafer, C.; Malicki, M.; Hofmann, P.; Schmith, A.; Winckler, T.; Foeldesi, B.; Boesler, B.; Nellen, W.; Reimegard, J.; Kaeller, M.; Haellman, J.; Emanuelsson, O.; Avesson, L.; Soederbom, F.; Hammann, C. The Dictyostelium discoideum RNA-dependent RNA polymerase RrpC silences the centromeric retrotransposon DIRS-1 post-transcriptionally and is required for the spreading of RNA silencing signals (2014), Nucleic Acids Res., 42, 3330-3345.
[Liu 2014] Liu, Y.C.; Kuo, R.L.; Lin, J.Y.; Huang, P.N.; Huang, Y.; Liu, H.; Arnold, J.J.; Chen, S.J.; Wang, R.Y.; Cameron, C.E.; Shih, S.R. Cytoplasmic viral RNA-dependent RNA polymerase disrupts the intracellular splicing machinery by entering the nucleus and interfering with Prp8 (2014), PLoS Pathog., 10, e1004199.
[Gordon 2020] Gordon,C.J.; Tchesnokov,E.P.; Woolner, E.; Perry, J.K.; Feng,J.Y.; Porter, D.P.; Götte, M. Remdesivir is a direct-acting antiviral that inhibits RNA-dependent RNA polymerase from severe acute respiratory syndrome coronavirus 2 with high potency (2020), J. Biol. Chem., 295, 6785-6797 .
[Tchesnokov 2019] Tchesnokov, E.P.; Feng, J.Y.; Porter,D.P.; Götte, D. Mechanism of inhibition of Ebola virus RNA-dependent RNA polymerase by remdesivir (2019), Viruses, 11, 326 .
[Jenni 2019] Jenni, S.; Salgado, E.N.; Herrmann, T.; Li, Z.; Grant, T.; Grigorieff, N.; Trapani, S.; Estrozi, L.F.; Harrison, S.C. In situ structure of rotavirus VP1 RNA-dependent RNA polymerase (2019), J. Mol. Biol., 431, 3124-3138 .
[Urakova 2017] Urakova, N.; Strive, T.; Frese, M. RNA-dependent RNA polymerases of both virulent and benign rabbit Caliciviruses induce striking rearrangement of Golgi membranes (2017), PLoS ONE, 12, e0169913 .
[Shen 2020] Shen, W.; Shi, Y.; Dai, Z.; Wang, A. The RNA-dependent RNA polymerase NIb of potyviruses plays multifunctional, contrasting roles during viral infection (2020), Viruses, 12, 77 .